Bardet-Biedl syndrome
Homo sapiens pathway, WikiPathways WP5234
Classified as: ciliopathy; disease pathway; Bardet-Biedl syndrome

Bardet-Biedl Syndrome is a rare autosomal recessive genetic disorder. Most individuals carry mutations encoding for the intraflagellar transport complex, especially the BBSome complex and assembly or functional proteins within the primary cilium. These mutations lead to multisystemic ciliopathies, commonly characterized by rod-cone dystrophy, obesity, postaxial polydactyly, cognitive impairment, hypogonadotropic hypogonadism, genitourinary malformations, renal malformation and/or renal parenchymal disease. The syndrome has a prevalence of 1:125 000 to 1:160 000 in the Western hemisphere and a higher prevalence in isolated communities like Newfoundland 1:17 500 or Arabic regions 1:13 500 to 1:65 000 cases.

How the pathway is wired:
- ARL13B stimulates [Hedgehog signaling pathway]
- [Hedgehog signaling pathway] stimulates PTCH1
- [Hedgehog signaling pathway] stimulates PKD1
- [Hedgehog signaling pathway] stimulates PKD1L1
- PKD1 -> PKD2
- PKD1L1 -> GLI2
- GLI2 stimulates [Hedgehog signaling pathway]
- KIF7 stimulates [Hedgehog signaling pathway]
- KIF7 -| [Hedgehog signaling pathway]
- SMO binds PTCH1
- RAB23 stimulates SUFU
- RAB23 stimulates GLI2
- RAB23 stimulates GLI3
- RAB23 stimulates Vesicles
- SUFU -| [Hedgehog signaling pathway]
- GLI3 -| [Hedgehog signaling pathway]
- OCRL stimulates Vesicles
- ICK (CILK1) binds PTCH1
- ICK (CILK1) stimulates BBS5:BBIP1:BBS9:BBS1:BBS2:BBS4:TTC8:BBS7 complex
- BBS5:BBIP1:BBS9:BBS1:BBS2:BBS4:TTC8:BBS7 complex binds IFT27:IFT74:IFT172:IFT80:CLUAP1 (IFT38):IFT57:IFT52:IFT81:TRAF3IP1 (IFT54) complex
- BBS5:BBIP1:BBS9:BBS1:BBS2:BBS4:TTC8:BBS7 complex binds TTC21B:IFT122:IFT140:IFT43:WDR35:WDR19 complex
- IFT27:IFT74:IFT172:IFT80:CLUAP1 (IFT38):IFT57:IFT52:IFT81:TRAF3IP1 (IFT54) complex binds BBS5:BBIP1:BBS9:BBS1:BBS2:BBS4:TTC8:BBS7 complex
- IFT27:IFT74:IFT172:IFT80:CLUAP1 (IFT38):IFT57:IFT52:IFT81:TRAF3IP1 (IFT54) complex binds DYNC2LI1:WDR60 (DYNC2I1):WDR34 (DYNC2I2):DYNC2H1:TCTEX1D2 (DYNLT2B) complex
- DYNC2LI1:WDR60 (DYNC2I1):WDR34 (DYNC2I2):DYNC2H1:TCTEX1D2 (DYNLT2B) complex binds IFT27:IFT74:IFT172:IFT80:CLUAP1 (IFT38):IFT57:IFT52:IFT81:TRAF3IP1 (IFT54) complex
- DYNC2LI1:WDR60 (DYNC2I1):WDR34 (DYNC2I2):DYNC2H1:TCTEX1D2 (DYNLT2B) complex binds TTC21B:IFT122:IFT140:IFT43:WDR35:WDR19 complex
- TTC21B:IFT122:IFT140:IFT43:WDR35:WDR19 complex binds BBS5:BBIP1:BBS9:BBS1:BBS2:BBS4:TTC8:BBS7 complex
- TTC21B:IFT122:IFT140:IFT43:WDR35:WDR19 complex binds DYNC2LI1:WDR60 (DYNC2I1):WDR34 (DYNC2I2):DYNC2H1:TCTEX1D2 (DYNLT2B) complex
- FLCN binds IFT27:IFT74:IFT172:IFT80:CLUAP1 (IFT38):IFT57:IFT52:IFT81:TRAF3IP1 (IFT54) complex
- FLCN binds DYNC2LI1:WDR60 (DYNC2I1):WDR34 (DYNC2I2):DYNC2H1:TCTEX1D2 (DYNLT2B) complex
- FLCN binds TTC21B:IFT122:IFT140:IFT43:WDR35:WDR19 complex
- LCA5 binds IFT27:IFT74:IFT172:IFT80:CLUAP1 (IFT38):IFT57:IFT52:IFT81:TRAF3IP1 (IFT54) complex
- LCA5 binds TTC21B:IFT122:IFT140:IFT43:WDR35:WDR19 complex
- IQCB1 stimulates BBS5:BBIP1:BBS9:BBS1:BBS2:BBS4:TTC8:BBS7 complex
- IQCB1 stimulates BBS2
- IQCB1 stimulates BBS5
- IQCB1 stimulates CEP290
- CEP290 stimulates MKS1
- CEP290 binds DNA
- DNA is linked to ARNTL (BMAL1)
- ARNTL (BMAL1) drives transcription or translation of ARNTL (BMAL1) (stimulated by USP9X)
- TRIM32 cleaves BBS2
- ARL6 is required for BBS5:BBIP1:BBS9:BBS1:BBS2:BBS4:TTC8:BBS7 complex
- NPHP3 stimulates [Wnt signaling]
- [Wnt signaling] stimulates INVS
- [Wnt signaling] stimulates TMEM67
- INVS binds IFT27:IFT74:IFT172:IFT80:CLUAP1 (IFT38):IFT57:IFT52:IFT81:TRAF3IP1 (IFT54) complex
- INVS binds BBS5:BBIP1:BBS9:BBS1:BBS2:BBS4:TTC8:BBS7 complex
- INVS binds TTC21B:IFT122:IFT140:IFT43:WDR35:WDR19 complex
- EVC2:EVC complex stimulates [Hedgehog signaling pathway]
- NEK8 stimulates Basal Body
- NEK8 -| [DNA damage response]
- [DNA damage response] stimulates DNA
- Axoneme is linked to (C21orf2 (CFAP410), CEP41)
- (C21orf2 (CFAP410), CEP41) stimulates Basal Body
- TMEM107 stimulates [Hedgehog signaling pathway]
- SCLT1 stimulates CEP164 (PMID 23348840)
- LZTFL1 stimulates BBS5:BBIP1:BBS9:BBS1:BBS2:BBS4:TTC8:BBS7 complex
- LZTFL1 stimulates Basal Body
- PDE6D stimulates ARL3
- ARL3 binds BBS5:BBIP1:BBS9:BBS1:BBS2:BBS4:TTC8:BBS7 complex
- BBS12:BBS10:MKKS complex stimulates BBS5:BBIP1:BBS9:BBS1:BBS2:BBS4:TTC8:BBS7 complex
- WDPCP stimulates TTC21B:IFT122:IFT140:IFT43:WDR35:WDR19 complex
- WDPCP stimulates Basal Body
- MAK stimulates Basal Body
- MAK modifies DNA
- SDCCAG8 -| [DNA damage response]
- NEK1 stimulates Basal Body
- NEK1 -| [DNA damage response]
- USP9X stimulates DNA
- [Generic transcription pathway] stimulates [Translation factors] (stimulated by WDPCP)
- [Translation factors] modifies DNA
- CRX drives transcription or translation of DNA
- ZIC2 drives transcription or translation of DNA

Also drawn, without a connecting line: EFHC2:EFHC1 complex; (CNGB1, CNGA1); CEP104; DCDC2; GPR161; C2orf71 (PCARE); INPP5E; RP2; PKHD1; C8orf37 (CFAP418); SCAPER

Members (88): BMAL1, IFT27, IFT74, IFT172, IFT80, SCAPER, EFHC2, BBS5, CEP164, CEP290, BBIP1, BBS9, TMEM67, TRIM32, FUZ, CRX, ZIC2, WDPCP, TTC21B, CFAP418, BBS1, IFT122, KIF7, SDCCAG8, BBS12, BBS10, BBS2, PTCH1, BBS4, TMEM107, TTC8, CEP104, MKS1, IFT140, IFT43, ARL6, WDR35, GLI2, LZTFL1, WDR19, MKKS, SCLT1, GLI3, SUFU, TMEM216, DCDC2, EFHC1, CFAP410, PCARE, CNGB1, CNGA1, CEP41, PKD1, PKD2, SMO, OCRL, NEK1, LCA5, IQCB1, INPP5E, GPR161, FLCN, USP9X, RAB23, PKHD1, PKD1L1, NEK8, NPHP3, INVS, EVC2, EVC, ARL3, RP2, PDE6D, ARL13B, MAK, CILK1, DYNC2LI1, DYNC2I1, DYNC2I2, DYNC2H1, DYNLT2B, IFT38, IFT57, IFT52, IFT81, IFT54, BBS7

Linked pathways: Translation factors; Generic transcription pathway; Wnt signaling; Ciliopathies; DNA damage response; Hedgehog signaling pathway
Diagram labels: Legend; Genes identified & linked with BBS; Gene; Extended genes linked with ciliopathies; Function unknown; IFT-B Complex; Retrograde; Antrograde; BBSome Complex; IFT-A Complex; Chaperonins
Literature for components:
- IFT27: PMID 25446516, 30761183
- IFT74: PMID 33689014, 33748949
- IFT172: PMID 25168386, 26763875, 31850339
- IFT80: PMID 28698599
- SCAPER: PMID 30723319, 30561111
- ARNTL (BMAL1): PMID 29300726
- EFHC2: PMID 28698599
- BBS5: PMID 26867008, 32776140
- CEP164: PMID 32055034, 27708425
- CEP290: PMID 24664739, 33370260, 23943788, 24807808, 20819941
- BBIP1: PMID 24026985
- BBS9: PMID 33771153, 26846096, 34692830
- TMEM67: PMID 21110233
- TRIM32: PMID 16606853, 24500717
- CRX: PMID 28698599
- ZIC2: PMID 28698599
- WDPCP: PMID 32055034, 25427950, 29588463
- TTC21B: PMID 28698599
- C8orf37 (CFAP418): PMID 27008867, 29127258, 29440555
- BBS1: PMID 10577922, 31283077
- IFT122: PMID 28698599
- KIF7: PMID 28698599
- SDCCAG8: PMID 32926352, 27224062
- BBS12: PMID 20648243, 29633607, 28824921
- BBS10: PMID 16582908, 27245532, 28824921
- BBS2: PMID 33688495, 34364070
- [DNA damage response]: PMID 24722439
- PTCH1: PMID 17357787
- BBS4: PMID 15107855, 30902542
- TMEM107: PMID 26518474, 26595381
- TTC8: PMID 25776555, 33681195, 29126234
- CEP104: PMID 28698599
- MKS1: PMID 18327255, 24608809, 21110233
- IFT140: PMID 28698599
- IFT43: PMID 28698599
- ARL6: PMID 32361989, 20207729
- WDR35: PMID 28698599
- GLI2: PMID 28698599
- LZTFL1: PMID 22510444, 23692385
- WDR19: PMID 28698599
- MKKS: PMID 15731008, 28824921, 31989739
- SCLT1: PMID 32253632, 33132306, 30723319
- GLI3: PMID 28698599
- SUFU: PMID 28698599
- TMEM216: PMID 21110233
- DCDC2: PMID 28698599
- EFHC1: PMID 28698599
- C21orf2 (CFAP410): PMID 28698599
- C2orf71 (PCARE): PMID 28698599
- CNGB1: PMID 28698599
- CNGA1: PMID 28698599
- CEP41: PMID 28698599
- PKD1: PMID 28698599
- NEK1: PMID 28698599
- IQCB1: PMID 28698599
- INPP5E: PMID 28698599
- GPR161: PMID 28698599
- FLCN: PMID 28698599
- RAB23: PMID 28698599
- PKD1L1: PMID 28698599
- NEK8: PMID 27892797
- NPHP3: PMID 28698599
- INVS: PMID 17357787
- EVC2: PMID 28698599
- EVC: PMID 28698599
- ARL3: PMID 31826708
- RP2: PMID 28698599
- PDE6D: PMID 28698599
- ARL13B: PMID 32129762
- MAK: PMID 28698599
- ICK (CILK1): PMID 24797473
- DYNC2LI1: PMID 28698599
- WDR60 (DYNC2I1): PMID 28698599
- WDR34 (DYNC2I2): PMID 28698599
- DYNC2H1: PMID 28698599
- TCTEX1D2 (DYNLT2B): PMID 28698599
- CLUAP1 (IFT38): PMID 28698599
- IFT57: PMID 28698599
- IFT52: PMID 28698599
- IFT81: PMID 28698599
- TRAF3IP1 (IFT54): PMID 28698599
- INVS: PMID 28698599
- BBS7: PMID 34957122, 19402160, 33729075
References:
- Khan MA et al. (2016) Homozygosity mapping identified a novel protein truncating mutation (p.Ser100Leufs*24) of the BBS9 gene in a consanguineous Pakistani family with Bardet Biedl syndrome. BMC Med Genet. PMID 26846096
- Dilan TL et al. (2018) Bardet-Biedl syndrome-8 (BBS8) protein is crucial for the development of outer segments in photoreceptor neurons. Hum Mol Genet. PMID 29126234
- Aleman TS et al. (2021) Bardet-Biedl syndrome-7 (BBS7) shows treatment potential and a cone-rod dystrophy phenotype that recapitulates the non-human primate model. Ophthalmic Genet. PMID 33729075
- Fieggen K et al. (2016) Bardet Biedl syndrome in South Africa: A single founder mutation. S Afr Med J. PMID 27245532
- Bales KL et al. (2020) BBSome Component BBS5 Is Required for Cone Photoreceptor Protein Trafficking and Outer Segment Maintenance. Invest Ophthalmol Vis Sci. PMID 32776140
- Trott AJ et al. (2018) Regulation of circadian clock transcriptional output by CLOCK:BMAL1. PLoS Genet. PMID 29300726
- Lorès P et al. (2021) A missense mutation in IFT74, encoding for an essential component for intraflagellar transport of Tubulin, causes asthenozoospermia and male infertility without clinical signs of Bardet-Biedl syndrome. Hum Genet. PMID 33689014
- Zhang Y et al. (2021) A Novel BBS9 Mutation Identified via Whole-Exome Sequencing in a Chinese Family with Bardet-Biedl Syndrome. Biomed Res Int. PMID 34692830
- Wiens CJ et al. (2010) Bardet-Biedl syndrome-associated small GTPase ARL6 (BBS3) functions at or near the ciliary gate and modulates Wnt signaling. J Biol Chem. PMID 20207729
- Schaefer E et al. (2014) Mesoaxial polydactyly is a major feature in Bardet-Biedl syndrome patients with LZTFL1 (BBS17) mutations. Clin Genet. PMID 23692385
- Maria M et al. (2016) Genetic and clinical characterization of Pakistani families with Bardet-Biedl syndrome extends the genetic and phenotypic spectrum. Sci Rep. PMID 27708425
- Logan CV et al. (2011) Molecular genetics and pathogenic mechanisms for the severe ciliopathies: insights into neurodevelopment and pathogenesis of neural tube defects. Mol Neurobiol. PMID 21110233
- Wang L et al. (2018) The regulation of cilium assembly and disassembly in development and disease. Development. PMID 30224385
- Bin J et al. (2009) BBS7 and TTC8 (BBS8) mutations play a minor role in the mutational load of Bardet-Biedl syndrome in a multiethnic population. Hum Mutat. PMID 19402160
- Ali G et al. (2021) Identification of a Novel Homozygous Missense (c.443A>T:p.N148I) Mutation inBBS2in a Kashmiri Family with Bardet-Biedl Syndrome. Biomed Res Int. PMID 33688495
- Burnight ER et al. (2014) CEP290 gene transfer rescues Leber congenital amaurosis cellular phenotype. Gene Ther. PMID 24807808
- Morisada N et al. (2020) Bardet-Biedl syndrome in two unrelated patients with identical compound heterozygous SCLT1 mutations. CEN Case Rep. PMID 32253632
- Murphy D et al. (2015) Alternative Splicing Shapes the Phenotype of a Mutation in BBS8 To Cause Nonsyndromic Retinitis Pigmentosa. Mol Cell Biol. PMID 25776555
- Schaefer E et al. (2016) Identification of a novel mutation confirms the implication of IFT172 (BBS20) in Bardet-Biedl syndrome. J Hum Genet. PMID 26763875
- Tanos BE et al. (2013) Centriole distal appendages promote membrane docking, leading to cilia initiation. Genes Dev. PMID 23348840
- Shamseldin HE et al. (2020) The morbid genome of ciliopathies: an update. Genet Med. PMID 32055034
- Powell L et al. (2021) ARL3, a small GTPase with a functionally conserved role in primary cilia and immune synapses. Small GTPases. PMID 31826708
- Reiter JF et al. (2017) Genes and molecular pathways underpinning ciliopathies. Nat Rev Mol Cell Biol. PMID 28698599
- Lambacher NJ et al. (2016) TMEM107 recruits ciliopathy proteins to subdomains of the ciliary transition zone and causes Joubert syndrome. Nat Cell Biol. PMID 26595381
- Bahmanpour Z et al. (2021) A novel splice site mutation in the SDCCAG8 gene in an Iranian family with Bardet-Biedl syndrome. Int Ophthalmol. PMID 32926352
- Marion V et al. (2012) Exome sequencing identifies mutations in LZTFL1, a BBSome and smoothened trafficking regulator, in a family with Bardet--Biedl syndrome with situs inversus and insertional polydactyly. J Med Genet. PMID 22510444
- Bolch SN et al. (2016) A Splice Variant of Bardet-Biedl Syndrome 5 (BBS5) Protein that Is Selectively Expressed in Retina. PLoS One. PMID 26867008
- Tobin JL et al. (2007) Bardet-Biedl syndrome: beyond the cilium. Pediatr Nephrol. PMID 17357787
- Chang PE et al. (2021) BBS7-SHH Signaling Activity Regulates Primary Cilia for Periodontal Homeostasis. Front Cell Dev Biol. PMID 34957122
- Sharif AS et al. (2018) C8ORF37 Is Required for Photoreceptor Outer Segment Disc Morphogenesis by Maintaining Outer Segment Membrane Protein Homeostasis. J Neurosci. PMID 29440555
- Chaya T et al. (2014) ICK is essential for cell type-specific ciliogenesis and the regulation of ciliary transport. EMBO J. PMID 24797473
- Xing DJ et al. (2014) Comprehensive molecular diagnosis of Bardet-Biedl syndrome by high-throughput targeted exome sequencing. PLoS One. PMID 24608809
- Pruski M et al. (2019) Roles for IFT172 and Primary Cilia in Cell Migration, Cell Division, and Neocortex Development. Front Cell Dev Biol. PMID 31850339
- Saari J et al. (2015) Compound heterozygosity for a frame shift mutation and a likely pathogenic sequence variant in the planar cell polarity—ciliogenesis gene WDPCP in a girl with polysyndactyly, coarctation of the aorta, and tongue hamartomas. Am J Med Genet A. PMID 25427950
- Horiuchi K et al. (2020) Bardet-Biedl Syndrome Caused by Skipping of SCLT1 Complicated by Microvesicular Steatohepatitis. Intern Med. PMID 33132306
- Airik R et al. (2016) SDCCAG8 Interacts with RAB Effector Proteins RABEP2 and ERC1 and Is Required for Hedgehog Signaling. PLoS One. PMID 27224062
- Kim JC et al. (2005) MKKS/BBS6, a divergent chaperonin-like protein linked to the obesity disorder Bardet-Biedl syndrome, is a novel centrosomal component required for cytokinesis. J Cell Sci. PMID 15731008
- Schneider S et al. (2021) Loss of Ciliary GeneBbs8Results in Physiological Defects in the Retinal Pigment Epithelium. Front Cell Dev Biol. PMID 33681195
- Niederlova V et al. (2019) Meta-analysis of genotype-phenotype associations in Bardet-Biedl syndrome uncovers differences among causative genes. Hum Mutat. PMID 31283077
- Yıldız Bölükbaşı E et al. (2018) Homozygous mutation inCEP19,a gene mutated in morbid obesity, in Bardet-Biedl syndrome with predominant postaxial polydactyly. J Med Genet. PMID 29127258
- Abeyta A et al. (2017) NEK8 regulates DNA damage-induced RAD51 foci formation and replication fork protection. Cell Cycle. PMID 27892797
- Heon E et al. (2016) Mutations in C8ORF37 cause Bardet Biedl syndrome (BBS21). Hum Mol Genet. PMID 27008867
- Eguether T et al. (2014) IFT27 links the BBSome to IFT for maintenance of the ciliary signaling compartment. Dev Cell. PMID 25446516
- Young TL et al. (1999) A founder effect in the newfoundland population reduces the Bardet-Biedl syndrome I (BBS1) interval to 1 cM. Am J Hum Genet. PMID 10577922
- Pawlik B et al. (2010) A Novel Familial BBS12 Mutation Associated with a Mild Phenotype: Implications for Clinical and Molecular Diagnostic Strategies. Mol Syndromol. PMID 20648243
- Ramachandran H et al. (2014) Interaction with the Bardet-Biedl gene product TRIM32/BBS11 modifiesthe half-life and localization of Glis2/NPHP7. J Biol Chem. PMID 24500717
- Schaefer E et al. (2019) Identification and Characterization of Known Biallelic Mutations in theIFT27(BBS19) Gene in a Novel Family With Bardet-Biedl Syndrome. Front Genet. PMID 30761183
- Kim JC et al. (2004) The Bardet-Biedl protein BBS4 targetscargo to the pericentriolar region and is required for microtubule anchoring and cell cycle progression. Nat Genet. PMID 15107855
- Chiang AP et al. (2006) Homozygosity mapping with SNP arrays identifies TRIM32, an E3 ubiquitin ligase, as a Bardet-Biedl syndrome gene (BBS11). Proc Natl Acad Sci U S A. PMID 16606853
- Bujakowska KM et al. (2015) Mutations in IFT172 cause isolated retinal degeneration and Bardet-Biedl syndrome. Hum Mol Genet. PMID 25168386
- Jauregui R et al. (2019) SCAPER-associated nonsyndromic autosomal recessive retinitis pigmentosa. Am J Med Genet A. PMID 30561111
- Gigante ED et al. (2020) ARL13B regulates Sonic hedgehog signaling from outside primary cilia. Elife. PMID 32129762
- Scheidecker S et al. (2014) Exome sequencing of Bardet-Biedl syndrome patient identifies a null mutation in the BBSome subunit BBIP1 (BBS18). J Med Genet. PMID 24026985
- Suárez-González J et al. (2021) Novel biallelic variant in BBS9 causative of Bardet-Biedl syndrome: expanding the spectrum of disease-causing genetic alterations. BMC Med Genomics. PMID 33771153
- Ting CY et al. (2021) Generation of induced pluripotent stem cells from a Bardet-Biedl syndrome patient carrying a homologous BBS2 c.534 + 1G > T mutation. Stem Cell Res. PMID 34364070
- Leitch CC et al. (2008) Hypomorphic mutations in syndromic encephalocele genes are associated with Bardet-Biedl syndrome. Nat Genet. PMID 18327255
- Shylo NA et al. (2016) TMEM107 Is a Critical Regulator of Ciliary Protein Composition and Is Mutated in Orofaciodigital Syndrome. Hum Mutat. PMID 26518474
- Anosov M et al. (2019) Bardet-Biedl syndrome obesity: BBS4 regulates cellular ER stress in early adipogenesis. Mol Genet Metab. PMID 30902542
- Nikkhah E et al. (2018) Identification of A Novel Compound Heterozygous Mutation in BBS12 in An Iranian Family with Bardet-Biedl Syndrome Using Targeted Next Generation Sequencing. Cell J. PMID 29633607
- Sanchez-Navarro I et al. (2018) Combining targeted panel-based resequencing and copy-number variation analysis for the diagnosis of inherited syndromic retinopathies and associated ciliopathies. Sci Rep. PMID 29588463
- Gouronc A et al. (2020) High prevalence of Bardet-Biedl syndrome in La Réunion Island is due to a founder variant in ARL6/BBS3. Clin Genet. PMID 32361989
- Zhang Y et al. (2014) BBS mutations modify phenotypic expression of CEP290-related ciliopathies. Hum Mol Genet. PMID 23943788
- Drivas TG et al. (2014) CEP290 and the primary cilium. Adv Exp Med Biol. PMID 24664739
- Goyal S et al. (2020) Novel mutation in MKKS/BBS6 linked with arRP and polydactyly in a family of North Indian origin. Clin Exp Ophthalmol. PMID 31989739
- Wormser O et al. (2019) SCAPER localizes to primary cilia and its mutation affects cilia length, causing Bardet-Biedl syndrome. Eur J Hum Genet. PMID 30723319
- Craige B et al. (2010) CEP290 tethers flagellar transition zone microtubules to the membrane and regulates flagellar protein content. J Cell Biol. PMID 20819941
- Stoetzel C et al. (2006) BBS10 encodes a vertebrate-specific chaperonin-like protein and is a major BBS locus. Nat Genet. PMID 16582908
- Mardy AH et al. (2021) Third case of Bardet-Biedl syndrome caused by a biallelic variant predicted to affect splicing of IFT74. Clin Genet. PMID 33748949
- Wu Z et al. (2020) CEP290 is essential for the initiation of ciliary transition zone assembly. PLoS Biol. PMID 33370260
- Airik R et al. (2014) Renal-retinal ciliopathy gene Sdccag8 regulates DNA damage response signaling. J Am Soc Nephrol. PMID 24722439
- Álvarez-Satta M et al. (2017) Bardet-Biedl Syndrome as a Chaperonopathy: Dissecting the Major Role of Chaperonin-Like BBS Proteins (BBS6-BBS10-BBS12). Front Mol Biosci. PMID 28824921